Recapitulated Crosstalk between Cerebral Metastatic Lung Cancer Cells and Brain Perivascular Tumor Microenvironment in a Microfluidic Co‐Culture Chip
Recapitulated Crosstalk between Cerebral Metastatic Lung Cancer Cells and Brain Perivascular Tumor Microenvironment in a Microfluidic Co‐Culture Chip. Hyunho Kim, et al. Adv Sci (Weinh). 2022 Aug;9(22):2201785. PMC9353479, F6

Summary of enriched genes and acquisition of drug resistance of cancer cells during bTME+ co‐culture. a) Cytoscape network map. Each node or circle represents a specific pathway that is enriched in either BM‐NSCLC, Astrocytes, or bECs. Red color indicates enrichment of the corresponding pathway and the node is divided into 3 separate segments, each segment reflecting activation of the pathway in BM‐NSCLCs, Astrocytes, or bECs. The size of the node reflects the number of genes that constitute each pathway, meaning that bigger nodes are comprised more genes compared to the smaller nodes. Last, two or more nodes are connected by an edge or a line if they share at least one gene in common. b) cellular responses to drug treatment and bTME. Black‐dashed lines indicate cellular pathways related to targeted drugs; red‐dashed lines indicate up‐regulated pathways induced by cytokines from bTME. The tables summarize drug screening results representing gene‐based prediction and cell‐based testing results in the microfluidic chip (G: gene‐based prediction, C: drug screening result without bTME, bTME: drug screening results with bTME. S: sensitive response, U: unknown, R: resistive response, red box: BM‐ADC, blue box: BM‐SqCC). Green arrows and characters mean increased cytokines and chemokines in bTME+. Red arrows and characters indicate increased genesets in bTME+.

Possible Homo sapiens genes, matched automatically to the figure's text: SERPINE1, MYC, MTOR, CCND1, EGFR
